A KEGG ortholog group

Functional classification
KEGG Orthology (KO) > Brite Hierarchies > Protein families: genetic information processing > Chaperones and folding catalysts
KEGG Orthology (KO) > Brite Hierarchies > Protein families: genetic information processing > Mitochondrial biogenesis
Chaperones and folding catalysts > Heat shock proteins > HSP24
Mitochondrial biogenesis > Mitochondrial protein import machinery > Matrix > MMC/PAM proteins

This ortholog is molecular chaperone GrpE.
KEGG ortholog K03687
Symbol: GRPE

Genes in model organisms
Homo sapiens (human): GRPEL2, GRPEL1
Mus musculus (house mouse): Grpel1, Grpel2
Drosophila melanogaster (fruit fly): Roe1
Caenorhabditis elegans (nematode): C34C12.8
Saccharomyces cerevisiae (budding yeast): MGE1
Arabidopsis thaliana (thale cress): AR192, EMB1241, MGE1
Escherichia coli K-12 MG1655: grpE
Bacillus subtilis subsp. subtilis 168: grpE
Rattus norvegicus (rat): Grpel2, Grpel1
Danio rerio (zebrafish): grpel2, grpel1
Schizosaccharomyces pombe (fission yeast): mge1
Oryza sativa japonica (Japanese rice): 4329960, 4345316, 4346621
Mycobacterium tuberculosis H37Rv: grpE
Pseudomonas aeruginosa PAO1: grpE
Synechocystis sp. PCC 6803: grpE

Cross-references
COG: COG0576

References
Wu B et al. Structure-function analysis of the Escherichia coli GrpE heat shock protein. EMBO J 15:4806-16 (1996) PMID:8890154
Westermann B et al. The role of the GrpE homologue, Mge1p, in mediating protein import and protein folding in mitochondria. EMBO J 14:3452-60 (1995) PMID:7628446
